MNXR204532: reaction in the MetaNetX namespace

Reaction: H(+) (MNXM1) [side 1] + ADP (MNXM40333) [side 1] + diclofenac beta-D-glucosiduronic acid (MNXM510850) [side 1] + phosphate (MNXM9) [side 1] = ATP (MNXM3) [side 1] + diclofenac beta-D-glucosiduronic acid (MNXM510850) [side 2] + H2O (WATER) [side 1]
Mass and charge balanced. Transport between compartments.
Compounds:
- H(+) (MNXM1; mnx:PROTON), H, charge 1, SMILES [H+]
- ADP (MNXM40333; chebi:456216), C10H12N5O10P2, charge -3, SMILES NC1=NC=NC2=C1N=CN2[C@@H]1O[C@H](COP(=O)([O-])OP(=O)([O-])[O-])[C@@H](O)[C@H]1O
- diclofenac beta-D-glucosiduronic acid (MNXM510850; chebi:59609), C20H19Cl2NO8, charge 0, SMILES O=C(CC1=CC=CC=C1NC1=C(Cl)C=CC=C1Cl)O[C@@H]1O[C@H](C(=O)O)[C@@H](O)[C@H](O)[C@H]1O
- phosphate (MNXM9; chebi:43474), HO4P, charge -2, SMILES [H]OP(=O)([O-])[O-]
- ATP (MNXM3; chebi:30616), C10H12N5O13P3, charge -4, SMILES NC1=NC=NC2=C1N=CN2[C@@H]1O[C@H](COP(=O)([O-])OP(=O)([O-])OP(=O)([O-])[O-])[C@@H](O)[C@H]1O
- H2O (WATER; mnx:WATER), H2O, charge 0, SMILES [H]O[H]

The same reaction in each source database:
- VMH DCF_GLCabc: Water [cytosol] + ATP [cytosol] + Diclofenac Acyl Glucuronide [extracellular] => h [cytosol] + ADP [cytosol] + hydrogenphosphate [cytosol] + Diclofenac Acyl Glucuronide [cytosol]
